Mir467a-8 (MGI:MGI:3719578)
Organism: Mus musculus
Type: Gene Ontology causal activity model

Annotated activities:
- Mir467a-8 acts causally upstream of or within sensory perception of sound [PMID 23646144]
- Mir467a-8 acts causally upstream of or within long-term synaptic potentiation [PMID 25858512]
- Mir467a-8 acts causally upstream of or within positive regulation of cell growth [PMID 21911408]
- Mir467a-8 acts causally upstream of or within cellular response to leukemia inhibitory factor [PMID 20439489]
Other statements:
- Mir467a-8 (part of RISC complex) [PMID 23185045]